Organism: Dechloromonas aromatica (strain RCB)

Sub-pathway: glycine from L-serine
Step 1 of 1: Serine hydroxymethyltransferase, gene glyA (Daro_0603), UniProt Q47IH1, EC 2.1.2.1
  (6R)-5,10-methylene-5,6,7,8-tetrahydrofolate + glycine + H2O = (6S)-5,6,7,8-tetrahydrofolate + L-serine [RHEA:15481]
  Cofactors: pyridoxal 5'-phosphate
  Location: Cytoplasm
  Function: Catalyzes the reversible interconversion of serine and glycine with tetrahydrofolate (THF) serving as the one-carbon carrier. This reaction serves as the major source of one-carbon groups required for the biosynthesis of purines, thymidylate, methionine, and other important biomolecules. Also exhibits THF-independent aldolase activity toward beta-hydroxyamino acids, producing glycine and aldehydes, via a retro-aldol mechanism.
  Evidence for the pathway: by sequence model

Pathway: glycine biosynthesis (amino-acid biosynthesis) in Dechloromonas aromatica (strain RCB).
